4,4'-Dinitrostilbene
KEGG compound C15296

[Properties]
- Formula: C14H10N2O4
- Exact mass: 270.0641
- Mol weight: 270.24

[Classification]
- Lipids > PK  Polyketides > PK13 Aromatic polyketides > PK1309 Diphenyl ethers, biphenyls, dibenzyls and stilbenes

[Cross-references]
- PubChem: 17396293
- ChEBI: 79798
- LIPIDMAPS: LMPK13090028
- J-GLOBAL: J132.649J J139.245J
